Organism: Homo sapiens

Complexes listed under this subunit:
- [this subunit] x6 [PDB; PDB:6r4v, PDB:6g32, PDB:2q80, PDB:9hjs, PDB:9csl, PDB:6c56, PDB:9hjz, PDB:6g31]

Subunit: GGPS1